Text mining of the figure suggests these Homo sapiens genes: ATF6, STIM1, XBP1, BCL2, UVRAG, ULK1, HP, MTOR

Caption: ER and SR interactions within mammalian cells. The ER establishes important physical contact with other organelles and plasma membrane (upper panel). The contact of SR with the membrane permits the rapid reload with Ca2+ from the extracellular environment and is mediated by oligomers of STIM-1 (a Ca2+ sensor) and the channel Orai (panel 1). The ER stress response called UPR relies on the release of Bip from the stress sensors when unfolded proteins accumulate in the organelle. Without Bip, IRE1 and PERK form homodymers and their cytoplasmic portions are free to interact with XBP1 and eIF2α to increase the transcription of housekeeping genes and translation attenuation, respectively. The Bip-free ATF6 in targeted to the Golgi where its cytoplasmic portion is released to migrate to the nucleus for transcriptional activation (panel 2). SR (and ER) and mitochondria also make intimate contact, which is very important for cell function, although only the Ca2+ exchange is represented in panel 3. This exchange is mediated by RyR, VDAC, and Mitochondrial Ca2+ uniport (MCU) for Ca2+ influx from SR to mitochondria. For influx from mitochondria to SR the players are an undefined channel (?, in figure), VDAC and SERCA. SERCA also mediates Ca2+ influx from cytoplasm to SR (panel 3). For ER/autophagy pathway there is the export of unfolded proteins through the Sec61 translocon for degradation by the proteasome, in a process called UPR, and/or the activation of autophagy (upper panel). The Atg1 kinase homologue, unc-51-like kinase (ULK1) in mammals, is one of the initial molecules in autophagy and is silenced by Bcl-2, located on the ER, and m-TOR (panel 4). Then the PI3K complex is formed, composed by Beclin-1, P150, phosphorylated Vps34 (a class III phosphatidylinositol 3-kinase (PI3K)), and UVRAG in mammals. The next step represented in panel 4 is the elongation of the phagophore through the addition of LC3-PE (phosphatidylethanolamine) for lysosomal degradation of sequestered components in the closed autophagosome.
Paper: Non-immune mechanisms of muscle damage in myositis: Role of the endoplasmic reticulum stress response and autophagy in the disease pathogenesis. Andrea Henriques-Pons, et al. Curr Opin Rheumatol. ;21(6):581-587. PMC2877394, F1
Pathway figure: ER and SR interactions within mammalian cells
